Reaction: L-alanine:L-anticapsin ligase (ADP-forming)
KEGG reaction R11064

[Equation]
L-Anticapsin + L-Alanine + ATP <=> Bacilysin + Orthophosphate + ADP

[Compounds]
- ATP (C00002, C10H16N5O13P3)
- ADP (C00008, C10H15N5O10P2)
- Orthophosphate (C00009, H3PO4)
- L-Alanine (C00041, C3H7NO2)
- L-Anticapsin (C20941, C9H13NO4)
- Bacilysin (C20942, C12H18N2O5)

[Substrate-product pairs]
- ATP / ADP (RC00002)
- L-Anticapsin / Bacilysin (RC00064)
- L-Alanine / Bacilysin (RC00141)

[Pathways]
- Biosynthesis of various antibiotics (map00998)
- Metabolic pathways (map01100)
- Biosynthesis of secondary metabolites (map01110)

[Modules]
- Bacilysin biosynthesis, prephenate => bacilysin (M00787)

[Enzymes]
- L-alanine---L-anticapsin ligase (EC 6.3.2.49)

[Orthologs]
- L-alanine-L-anticapsin ligase (bacD, K13037)

[Cross-references]
- RHEA: 44335
